Cdrt4: innate immunity interactions
Curated in InnateDB. Organism: Mus musculus.

Tal1 interacts with Cdrt4 (physical association; Cdrt4 dna). chromatin immunoprecipitation assay, hematopoietic progenitor cell, hematopoietic cell line, PMID 19346495